A biosynthetic gene cluster
Organism: Planktothrix agardhii NIES-205 (NCBI taxon 443923)
Biosynthetic class: NRPS, Type I
Locus: EU109504. Evidence linking the locus to the compound: Correlation of genomic and metabolomic data [doi:10.1186/1471-2180-8-141]
Annotation: completeness partial, quality high, entry pending.

Regarding incompleteness: OciC of EU109504.1 seems to be missing or partially missing it`s TE-domain as Antismash can`t annotate it and comparable clusters (AM990463.2) add over 120 AA more at the end of their OciC resulting in a fully annotated TE-domain.

Genes, in cluster order
ociD (ABW84362.1; 687 aa, - strand): ABC transporter. predicted role: transport
ociA (ABW84363.1; 2858 aa, + strand): OciA. predicted role: biosynthetic; domain order FkbH - PCP - Condensation_LCL - AMP-binding - PCP - Epimerization - TIGR01720 - NRPS-COM_Cterm
ociE (ABW84364.1; 1091 aa, + strand): OciE. predicted role: biosynthetic; domain order NRPS-COM_Nterm - Condensation_DCL - AMP-binding - PCP
ociB (ABW84365.1; 4731 aa, + strand): OciB. predicted role: biosynthetic; domain order Condensation_LCL - AMP-binding - PCP - Condensation_LCL - AMP-binding - PCP - Condensation_LCL - AMP-binding - PCP - Condensation_LCL - AMP-binding - nMT - PCP
ociC (ABW84366.1; 1298 aa, + strand): OciC. predicted role: biosynthetic; domain order Condensation_LCL - AMP-binding - PCP

References: doi:10.1186/1471-2180-8-141, doi:10.1016/s0040-4020(99)00341-5

This cluster makes Oscillapeptin E (MIBiG BGC0003007).

Compounds
Oscillapeptin E: C55H75N7O17S, 1137.4940 Da; class Macrocyclic; SMILES CC[C@H](C)[C@H]1C(=O)O[C@@H]([C@@H](C(=O)N[C@H](C(=O)N[C@H]2CCC(N(C2=O)[C@H](C(=O)N([C@H](C(=O)N1)CC3=CC=CC=C3)C)[C@@H](C)CC)O)CCC4=CC=C(C=C4)O)NC(=O)[C@@H](CCC5=CC=C(C=C5)O)NC(=O)[C@@H](COS(=O)(=O)O)OC)C; structure evidence: NMR [doi:10.1016/s0040-4020(99)00341-5]; database ids npatlas:NPA018674